# Synostotic Anterior Plagiocephaly
Organism: Homo sapiens
Source: DisGeNet, disease

Members (16):
ALX4, BBS9, BMP2, EFNB1, ERF, EZH2, FGFR1, FGFR2, FREM1, IFT122, NELL1, SMAD6, TCF12, TWIST1, WDR35, ZIC1